Glycan: (Gal)1 (GalNAc)1 (Glc)1
KEGG glycan G08587

Properties:
* Mass: 545.5
* Composition: (Gal)1 (GalNAc)1 (Glc)1

Cross-references:
* CCSD
* :
* 325
* 3045
* 8692
* 10208
* 10214
* 10987
* 11277
* 12435
* 16255
* 16383
* 17494
* 17858
* 18222
* 18263
* 25967
* 25972
* 25973
* 25974
* 27533
* 40407
* 49262
* 50253
* GlyTouCan:
* G41709CA
* JCGGDB:
* JCGG-STR030212

References:
* Autar R et al. Adhesion Inhibition of F1C-Fimbriated Escherichia coli and Pseudomonas aeruginosa PAK and PAO by Multivalent Carbohydrate Ligands. Chembiochem 4:1317-25 (2003) PMID:14661274
